PSTPIP1: pathway-derived functional interactions
Reactome functional interaction network. Organism: Homo sapiens.

PSTPIP1 is acted on by [expression control] IRF4.
PSTPIP1 is functionally linked, without direction, to [same complex, shared input] MEFV.